Relations of Homo sapiens RABGAP1L-DT in Comparative Toxicogenomics Database, through Pathway Commons

RABGAP1L-DT is affected by O-methyleugenol [PMID 32234424]; aflatoxin B1 [PMID 32234424]; benzo[a]pyrene [PMID 32234424].